Tricarboxylic acid cycle in Zymoseptoria tritici (Speckled leaf blotch fungus) (Septoria tritici)

Class: Carbohydrate metabolism

Sub-pathway: fumarate from succinate (eukaryal route)
Step 1 of 1: Succinate dehydrogenase [ubiquinone] iron-sulfur subunit, mitochondrial, gene SDH2, UniProt O42772, EC 1.3.5.1
  a quinone + succinate = fumarate + a quinol [RHEA:40523]
  Cofactors: [2Fe-2S] cluster, [3Fe-4S] cluster, [4Fe-4S] cluster
  Location: Mitochondrion inner membrane; Peripheral membrane protein; Matrix side
